SHOC2 M1731 mutant abolishes MRAS complex function

Organism: Homo sapiens
Source: Reactome R-HSA-9726840

Part of: Signaling by MRAS-complex mutants

This pathway describes the effect of a loss-of-function mutation in SHOC2 on RAF activation (Rodriguez-Viciano et al, 2006; Hannig et al, 2014). How both loss- and gain-of-function SHOC2 mutants can contribute to RAF pathway activation remains to be elucidated.
Evidence (PubMed): 25137548, 16630891

Steps:

1. SHOC2 M173I disrupts the SHOC2:MRAS:PP1 complex
A loss-of-function mutation in SHOC2 has been identified in a patient with a Noonan-related syndrome (Hannig et al, 2014). SHOC2 M173I has impaired ability to interact with PPP1CC and reduces the MRAS-SHOC2-PP1-dependent dephosphorylation of RAF, which is required for RAF pathway activation (Rodriguez-Viciano et al, 2006; Hannig et al, 2014). How both loss and gain-of-function SHOC2 mutants can contribute to RAF pathway activation remains to be elucidated.
Inputs: inactive RAFs:YWHAB dimer + H2O
Compartment: cytosol
Enzyme or catalyst: SHOC2 M173I:MRAS:PP1 [plasma membrane], protein serine/threonine phosphatase activity (active unit: PPP1CB, PPP1CB) (EC 3.1.3.16)
Where:
  inactive RAFs:YWHAB dimer = complex of YWHAB dimer, inactive RAFs
  YWHAB dimer = complex of 2 YWHAB
  inactive RAFs = any of p-S259,S621-RAF1, p-S214,S582 ARAF, p-S365,S446,S729 BRAF
  p-S259,S621-RAF1: with O-phospho-L-serine at 259, O-phospho-L-serine at 621
  p-S214,S582 ARAF: with O-phospho-L-serine at 214, O-phospho-L-serine at 582
  p-S365,S446,S729 BRAF: with O-phospho-L-serine at 365, O-phospho-L-serine at 446, O-phospho-L-serine at 729
  SHOC2 M173I:MRAS:PP1 = complex of PPP1CB, PPP1CB, S-GCC MRAS:GTP, SHOC2 M173I
  PPP1CB, PPP1CB = any of PPP1CB, PPP1CC
  S-GCC MRAS:GTP = complex of GTP, S-GGC MRAS
  S-GGC MRAS: with S-geranylgeranyl-L-cysteine at 205
Evidence (PubMed): 25137548, 16630891
Follows, from another pathway: Inactive RAFs bind YWHAB (in RAF activation)

Genes (8): ARAF, BRAF, MRAS, PPP1CB, PPP1CC, RAF1, SHOC2, YWHAB